L-Tyrosine ethylester monohydrochloride (JAN)
KEGG drug D09821

[Properties]
  Formula: C11H15NO3. HCl
  Exact mass: 245.0819
  Mol weight: 245.70

[Efficacy]
  Supplement (tyrosine)

[Cross-references]
  CAS: 4089-07-0
  PubChem: 124490561
  LigandBox: D09821
